RHEA:13917: (-)-menthol dehydrogenase

Enzyme classification: EC 1.1.1.207, (-)-menthol dehydrogenase
Equation: (-)-menthol + NADP(+) = (1R,4S)-menthone + NADPH + H(+)
Left side:
- (-)-menthol [(−)-menthol]: CHEBI:15409; formula C10H20O, charge 0; SMILES CC(C)[C@@H]1CC[C@@H](C)C[C@H]1O
- NADP(+) [NADP(3−)]: CHEBI:58349; formula C21H25N7O17P3, charge -3; SMILES NC(=O)c1ccc[n+]([C@@H]2O[C@H](COP(=O)([O-])OP(=O)([O-])OC[C@H]3O[C@@H](n4cnc5c(N)ncnc54)[C@H](OP(=O)([O-])[O-])[C@@H]3O)[C@@H](O)[C@H]2O)c1
Right side:
- (1R,4S)-menthone [(−)-menthone]: CHEBI:15410; formula C10H18O, charge 0; SMILES CC(C)[C@@H]1CC[C@@H](C)CC1=O
- NADPH [NADPH(4−)]: CHEBI:57783; formula C21H26N7O17P3, charge -4; SMILES NC(=O)C1=CN([C@@H]2O[C@H](COP(=O)([O-])OP(=O)([O-])OC[C@H]3O[C@@H](n4cnc5c(N)ncnc54)[C@H](OP(=O)([O-])[O-])[C@@H]3O)[C@@H](O)[C@H]2O)C=CC1
- H(+) [hydron]: CHEBI:15378; formula H, charge 1; SMILES [H+]
Reaction SMILES (left to right): CC(C)[C@@H]1CC[C@@H](C)C[C@H]1O.NC(=O)C1=CC=C[N+]([C@@H]2O[C@H](COP(=O)([O-])OP(=O)([O-])OC[C@H]3O[C@@H](N4C=NC5=C4N=CN=C5N)[C@H](OP(=O)([O-])[O-])[C@@H]3O)[C@@H](O)[C@H]2O)=C1>>CC(C)[C@@H]1CC[C@@H](C)CC1=O.NC(=O)C1=CN([C@@H]2O[C@H](COP(=O)([O-])OP(=O)([O-])OC[C@H]3O[C@@H](N4C=NC5=C4N=CN=C5N)[C@H](OP(=O)([O-])[O-])[C@@H]3O)[C@@H](O)[C@H]2O)C=CC1.[H+]
Status: approved, chemically balanced.
Gene Ontology function: GO:0047504 (-)-menthol dehydrogenase activity
Cross-references: MetaCyc --MENTHOL-DEHYDROGENASE-RXN; KEGG R02177

Literature: PMID:15728344, PMID:16662335
